Pathway figure: Succinate synthesis by host and gut microbiota. (left) Succinate is a tricarboxylic acid (TCA) cycle intermediary metabolite produced in the mitochondria of host cells
Paper: Gut microbiota-derived succinate: Friend or foe in human metabolic diseases?. Sonia Fernández-Veledo, et al. Rev Endocr Metab Disord. 2019;20(4):439-447. PMC6938788, F1

Caption: Succinate synthesis by host and gut microbiota. (left) Succinate is a tricarboxylic acid (TCA) cycle intermediary metabolite produced in the mitochondria of host cells. Succinate occupies a pivotal position in host metabolism as the only direct link between the TCA cycle and the mitochondrial respiratory chain through reversible succinate dehydrogenase (respiratory chain complex II) activity. Nonetheless, when cells rely on anaerobic glycolysis, in hypoxic conditions, or upon activation of certain innate immune cells, mitochondrial levels of succinate might increase by alternative metabolic pathways such as reverse succinate dehydrogenase activity, glutamine-dependent anaplerosis and the gamma-aminobutyric acid (GABA) shunt. Succinate is then released into the cytosol and the extracellular space, where it can act as a signaling metabolite. (right) Succinate is also a catabolic metabolite of microbial carbohydrate fermentation. The succinate pathway is the most prevalent biochemical pathway of propionate production by primary fermenters. Succinate and propionate can also be formed as metabolites from amino acid fermentation. Succinate is not only a common by-product of some bacteria, but it also a key cross-feeding metabolite since it can be consumed by secondary fermenters (see Table ). TCA, tricarboxylic acid. (1) Acrylate pathway, (2) Succinate pathway, (3) Propanediol pathway. Solid line: direct reaction; dotted line: multiple reactions
